Target: BMX non-receptor tyrosine kinase
Class: enzyme
Family: Tec family
Genes: human BMX; mouse Bmx; rat Bmx

Ligands:
- Approved drug: acalabrutinib (inhibitor, inhibition; pIC50 7.3; human; PMID 26641137)
- Approved drug: ibrutinib (inhibitor, inhibition; pIC50 9.1; human; PMID 26641137)
- Approved drug: ibrutinib (inhibitor, inhibition; pIC50 9.1; human; PMID 22394077)
- BMX-IN-1 (inhibitor, inhibition, selective; pIC50 8.1; human; PMID 23594111)
- JNJ-64264681 (inhibitor, inhibition; pIC50 6.8; human; PMID 36314537)
- PRN694 (inhibitor, inhibition; pIC50 7.8; human; PMID 25593320)
- ZYBT1 (inhibitor, inhibition; pIC50 7.0; human; PMID 32790160)
- compound 31 [PMID: 24915291] (inhibitor, inhibition; pIC50 8.7; human; PMID 24915291)
- compound 38 [PMID: 24915291] (inhibitor, inhibition, non-selective; pIC50 9.1; human; PMID 24915291)
- compound 9 [PMID: 26006010] (inhibitor, inhibition; pIC50 8.1; human; PMID 26006010)
- corubrutinib (inhibitor, inhibition; pKd 7.1; human; PMID 34734694)
- nemtabrutinib (inhibitor, inhibition; pIC50 8.3; human; PMID 30093506)